Pathway figure: Metabolic pathway and regulation visualized by Kyoto encyclopedia of genes and genomes (KEGG) under nitrate-deprived stress
Paper: Global Metabolic Regulation of the Snow Alga Chlamydomonas nivalis in Response to Nitrate or Phosphate Deprivation by a Metabolome Profile Analysis. Na Lu, et al. Int J Mol Sci. 2016 May;17(5):694. PMC4881520, F6

Caption: Metabolic pathway and regulation visualized by Kyoto encyclopedia of genes and genomes (KEGG) under nitrate-deprived stress. Direct connections between the metabolites are indicated with solid line arrows, and putative connections between the metabolites are indicated with dash line arrows. The red words in red solid line boxes represent an increase in the abundance of the responding biomarkers, the blue words in blue dash line boxes represent a decrease in the abundance, and the black words represent no significant change. The percentages represent the change rates of the biomarkers by up- or down-regulation.
